H2BC13: pathway-derived functional interactions
Reactome functional interaction network. Organism: Homo sapiens.

H2BC13 is acted on by [catalysis] ATF2.
H2BC13 is functionally linked, without direction, to [same complex, shared input] CDC73, CTR9, LEO1, PAF1, RNF20, RNF40, RPS27A, RTF1, SKIC8, UBA52, UBB, UBC, UBE2A, UBE2B, WAC.